MNXR166244: 3',5'-cyclic AMP aminohydrolase

Reaction: H(+) (MNXM1) + 3',5'-cyclic AMP (MNXM243) + H2O (WATER) = NH4(+) (MNXM729302) + 3',5'-cyclic IMP (MNXM9932)
Mass and charge balanced.
EC numbers: 3.5.4.46 (cAMP deaminase)

The same reaction in each source database:
- KEGG R11619 (3',5'-cyclic AMP aminohydrolase): 3',5'-Cyclic AMP + H2O <=> 3',5'-Cyclic IMP + Ammonia
- MetaCyc RXN-18398: cyclic-AMP + H2O => cyclic-IMP + ammonia
- Rhea 22908: 3',5'-cyclic AMP + H2O + H(+) = 3',5'-cyclic IMP + NH4(+)
- ModelSEED rxn46927: H2O + H+ + cAMP = NH3 + 3',5'-Cyclic IMP
